# CD5L
Organism: Homo sapiens
Protein name: CD5 antigen-like

Receptors in cell-cell communication lists:
1. CD5 (T-cell surface glycoprotein CD5): listed by Baccin 2019 (via LIANA), CellTalkDB, Cellinker (via LIANA), ConnectomeDB2025, EMBRACE (via LIANA), LIANA consensus, LRdb, NicheNet v2, OmniPath ligrecextra, Ramilowski 2015, connectomeDB2020, iTALK; secreted ligand; inferred from the human pair; literature supported; PMID 9723705